β-carotene biosynthesis

Organism: Arabidopsis thaliana
Source: AraCyc PMN 17

Reactions in order:
1. all-trans-lycopene => γ-carotene (EC 5.5.1.19; RXN1F-150)
   enzyme: lycopene β cyclase, encoded by LYC (AT3G10230); evidence: PMID 8837512. Note: Encodes a protein with lycopene β-cyclase activity. This enzyme uses the linear, symmetrical lycopene as substrate. The enzyme introduces a ring at both ends of lycopene to form the bicyclic β-carotene (via the formation of the intermediate γ-carotene). The LYC gene from Arabidopsis was recombinantly expressed in engineered E. coli strains modified to produced neurosporene or lycopene. In the former, the gene product led to the formation of β-zeacarotene, whilst in the latter case, it led to the formation of β-carotene with no detectable γ-intermediate [PMID 8837512].
2. γ-carotene => β-carotene (EC 5.5.1.19; RXN1F-151)
   no enzyme is linked to this step in the database

Genes (1): LYC

Identifier: PWY-5943
Pathway class: C40 Carotenoid Biosynthesis
Part of: superpathway of carotenoid biosynthesis in plants
References: PMID 8837512, 15012246, 20582313

Summary:
Supporting evidence for this pathway in Arabidopsis thaliana col: This pathway is on the list of Common Viridiplantae Pathways (CVP) generated for the COMET project, which includes pathways that are thought to be present in all or most Viridiplantae species including algae. All UPP pathways are automatically imported into databases regardless of Pathologic predictions. Summary from MetaCyc: General Background Carotenoids are isoprenoid pigments in the yellow to red color range. They have conjugated double bond chains of varying length with varying substituents, which determines their light absorption spectrum. They are produced by photosynthetic organisms and some non-photosynthetic fungi and bacteria. Animals, including humans, cannot synthesize carotenoids, although they are an essential source of retinoids and vitamin A. Carotenoids have diverse functions that include participation in photosynthetic light-harvesting complexes, serving as antioxidants, virulence factors, and modulation of membrane function. In photosynthetic organisms carotenoids provide protection against photooxidative stress through energy-dissipation of excess light absorbed by the antenna pigments as well as light-harvest. The prominent lutein, as well as zeaxanthin, are involved in the reduction of cataract and macular degeneration; others are exploited as coloring agents in flowers and fruits to attract pollinators (and in industry as food colorant) and agents of seed dispersal. Carotenoids serve as precursors for the plant growth hormone abscisic acid and vitamin A (for a succinct review of the applications of carotenoids, see [PMID 15012246]). In addition, they may be cleaved to apocarotenoids, whose functions include serving as a cofactor for light-sensing proteins, acting as hormones, or acting as antifungals. Carotenoids have been the subject of metabolic pathway engineering studies because microbial carotenoid production is environmentally preferable to chemical synthesis. Over 700 carotenoids have been identified. The two main structural classes of carotenoids are the carotenes and the xanthophylls, which are composed of hydrocarbons and oxygenated hydrocarbons, respectively. Most carotenoids have a C40 chain length derived from the symmetric precursor 15-cis-phytoene (see pathway neurosporene biosynthesis). 15-cis-phytoene is derived from geranylgeranyl pyrophosphate, which is in turn derived from (2E,6E)-farnesyl pyrophosphate and isopentenyl pyrophosphate (see pathway geranylgeranyl pyrophosphate biosynthesis). Larger, C50 carotenoids also occur in nature and appear to be derived from the addition of two isoprene units to a C40 carotenoid. Biosynthetic intermediates and novel bacterial genes involved in C50 carotenoid biosynthesis have been identified and biosynthetic pathways postulated in only a few organisms (as in [PMID 11511870, 11432736, 17008032, 20802040, 25712483]). Smaller, C30 carotenoids have also been found in plants and microorganisms. In microorganisms they appear to be synthesized by a distinct C30 pathway, whereas in plants they appear to result from cleavage of C40 carotenoids. 4,4'-diaponeurosporene is a bacterial C30 carotenoid derived from (2E,6E)-farnesyl pyrophosphate. It is an intermediate in the biosynthesis of the secondary metabolite staphyloxanthin in Staphylococcus aureus (see pathway staphyloxanthin biosynthesis). 4,4'-diaponeurosporene has also been identified in a few other bacteria [PMID 20303609, 9297464]. Genes encoding the enzymes of carotenoid biosynthesis have been cloned from many plants, cyanobacteria and other microorganisms ([PMID 20582313, 11511870, 18535920, 17257797, 17912511, 12730708]. Extensive comparative genomics analysis of microbial carotenoid biosynthetic proteins has shown new phylogenetic and evolutionary patterns of these pigments that had not been found in previous, more limited, analyses [PMID 20582313]. About This Pathway An important branch-point in the biosynthesis of carotenoids lies in the cyclization of the linear, pink all-trans-lycopene into carotenes with all-β-, all-ε- or mixed β and ε rings (α-carotene). The cyclization reactions are catalyzed by lycopene β- or ε-cyclases. These cyclases all share a conserved amino acid sequence signature and bind dinucleotides such as FAD and NADP [PMID 8837512], but otherwise share little resemblance. Several classes of lycopene cyclases have been identified in bacteria: the CrtY-type β-cyclases are found in many carotenogenic proteobacteria, Streptomyces spp., and the Chloroflexi; the CrtL cyclases include both β- and ε-cyclases of some cyanobacteria and plants; the heterodimeric cyclases (CrtYc/CrtYd) are found in some Gram-positive bacteria, and are related to the lycopene cyclases of archaea and halophilic bacteria; and the CruA/CruP cyclases are found in green sulfur bacteria and cyanobacteria that do not possess CrtY or CrtL cyclases. A single cyclization of all-trans-lycopene performed by EC 5.5.1.19, adds a β ring at one end, resulting in γ-carotene. An additional cyclization at the other end produces β-carotene.
